Causal activity model. Organism: Danio rerio.

1. activity of chd7 [PMID 37686337]
   is causally upstream of or within central nervous system myelination [PMID 37686337]
2. activity of chd7 [PMID 37686337]
   is causally upstream of or within positive regulation of oligodendrocyte differentiation [PMID 37686337]
Other statements:
- central nervous system myelination
- chd7
- molecular_function

Gene products: chd7

Model: Central nervous system myelination enabled by chd7 Drer